Glycan: LDNF
KEGG glycan G11189
Also called: (Gal)1 (GalNAc)1 (GlcNAc)1 (LFuc)1

Properties:
Mass: 732.7
Composition: (Gal)1 (GalNAc)1 (GlcNAc)1 (LFuc)1

Cross-references:
GlyTouCan: G33033YR
JCGGDB: JCGG-STR015432

References:
Naus CW et al. Specific antibody responses to three schistosome-related carbohydrate structures in recently exposed immigrants and established residents in an area of Schistosoma mansoni endemicity. Infect Immun 71:5676-81 (2003) PMID:14500488
